Causal activity model. Organism: Homo sapiens.

1. G protein-coupled purinergic nucleotide receptor activity, enabled by GPR87 [direct assay: PMID 17905198]
   occurs in: plasma membrane [PMID 17905198]
   part of: G protein-coupled receptor signaling pathway [PMID 17905198]
   small-molecule activator (+): lysophosphatidic acid
   indirectly positively regulates (+) step 2 (YAP1 transcription coregulator activity) [direct assay: PMID 35843477]

2. transcription coregulator activity, enabled by YAP1 [direct assay: PMID 18158288]
   occurs in: nucleus [PMID 35429439]
   part of: hippo signaling [PMID 35429439]
   indirectly positively regulates (+) step 3 (HK2 hexokinase activity) [direct assay: PMID 18158288]

3. hexokinase activity, enabled by HK2 [direct assay: PMID 26985301]
   occurs in: mitochondrial outer membrane [PMID 18350175]
   part of: glycolytic process [PMID 29298880]

Gene products: GPR87, HK2, YAP1

Model: GPR87 role as a LPA receptor (Human)